SynGO synapse annotation of Plxnb1
Organism: Rattus norvegicus
Type: Gene Ontology causal activity model
Rationale: Figure 1: confocal imaging of immunofluorescence labeling for Plexin B1 and PSD-95 (DLG4) in cultured hippocampal neurons showed postsynaptic localization. Based on the known transmembrane topology of this protein, "integral component of ... membrane" term was selected.. Experimental description: "Hippocampal neurons were cultured as described by Banker and Goslin [2] with modifications. In brief, the hippocampal tissues were dissociated from Sprague-Dawley rat embryos of embryonic day 18 (E18) (SLC)," antibody: "Polyclonal antibodies to plexin-B1 were raised by immunizing rabbits with maltose binding protein (MBP)-fused-mouse plexin-B1 (amino acid, 1216-1521, NM_17725). The specificity of the antibodies was confirmed by Western blot analysis."

Annotated activities:
1. activity of Plxnb1 [cell-based assay, confocal microscopy, immunodetection assay: PMID 17950529]
   occurs in: postsynaptic membrane (part of glutamatergic synapse (part of hippocampal formation)) [PMID 17950529]

Gene products: Plxnb1